gentisyl-CoA (cpd23541) in ModelSEED biochemistry

formula C28H36N7O19P3S, charge -4, mass 903.0; SMILES CC(C)(COP(=O)([O-])OP(=O)([O-])OC[C@H]1O[C@@H](n2cnc3c(N)ncnc32)[C@H](O)[C@@H]1OP(=O)([O-])[O-])[C@@H](O)C(=O)NCCC(=O)NCCSC(=O)c1cc(O)ccc1O; InChIKey JWFTZSFRBMKSNJ-TYHXJLICSA-J

Synonyms: 2,5-dihydroxybenzoyl-CoA; gentisyl-CoA(4-)

MetaCyc CPD-12703; ChEBI 88147

Formed in:
- NADH + O2 + H+ + 2-hydroxybenzoyl-CoA => H2O + NAD + gentisyl-CoA (rxn22091, EC 1.14.13.209)
Consumed in:
- H2O + gentisyl-CoA => CoA + H+ + Gentisate (rxn22092)